Type: synthetic organic, approved drug

Targets:
H2 receptor [HRH2] (antagonist, selective; human)
TAS2R31 [TAS2R31] (agonist; human; PMID 20022913)

Ligand: famotidine